Organism: Homo sapiens
Category: Metabolite Pathway / Disease

Description
Adenine phosphoribosyltransferase deficiency, which is also known as APRTD or APRT deficiency, is a rare inherited inborn error of metabolism (IEM) leading to the recurrent formation of kidney stones. It is an autosomal recessive disorder associated with a mutation in the enzyme adenine phosphoribosyltransferase (APRT). APRT is involved in the nucleotide salvage pathway, which provides an alternative, and energetically more efficient route to nucleotide biosynthesis in humans and most other animals. A defect in this enzyme can lead to the accumulation of the insoluble purine known as 2,8-dihydroxyadenine. In particular, when APRT has reduced or nonexistent activity, adenine accumulates which is then degraded by xanthine dehydrogenase to 2,8-dihydroxyadenine (DHA). 2,8-Dihydroxyadenine is a derivative of adenine which accumulates in 2,8 dihydroxyadenine urolithiasis (kidney stones). Kidney and urinary tract stones can obstruct the urinary tract, resulting in pain and difficulty urinating. If left untreated, the condition can eventually produce kidney failure. APRTD was first diagnosed in 1976. There are two categories of APRTD: type I involves a complete loss of the APRT function while type II involves a partial loss and is mostly found in Japan. APRT deficiency is estimated to affect 1 in 27 000 people in Japan. APRTD is rarer in Europe, where it affects 1 in 50 000 to 100 000 people. A diagnosis of APRTD can be made by analyzing kidney stones or measuring DHA concentrations in urine. APRTD is treatable with regular doses of allopurinol, which inhibits xanthine dehydrogenase activity. APRTD can also be treated with a low-purine diet and a high fluid intake.

Proteins
ATPase family AAA domain-containing protein 1 (ATAD1, Q8NBU5); Xanthine dehydrogenase/oxidase (XDH, P47989); Bis(5'-nucleosyl)-tetraphosphatase [asymmetrical] (NUDT2, P50583); Ribonucleoside-diphosphate reductase large subunit (RRM1, P23921); Ribonucleoside-diphosphate reductase subunit M2 (RRM2, P31350); Nucleoside diphosphate kinase 6 (NME6, O75414); ADP-sugar pyrophosphatase (NUDT5, Q9UKK9); Phosphoribosylformylglycinamidine synthase (PFAS, O15067); Adenylosuccinate lyase (ADSL, P30566); Amidophosphoribosyltransferase (PPAT, Q06203); Trifunctional purine biosynthetic protein adenosine-3 (GART, P22102); GMP synthase [glutamine-hydrolyzing] (GMPS, P49915); cAMP and cAMP-inhibited cGMP 3',5'-cyclic phosphodiesterase 10A (PDE10A, Q9Y233); Ribose-phosphate pyrophosphokinase 3 (PRPS1L1, P21108); Adenylate kinase isoenzyme 1 (AK1, P00568); Adenylosuccinate synthetase isozyme 2 (ADSS2, P30520); Inosine-5'-monophosphate dehydrogenase 1 (IMPDH1, P20839); Bifunctional purine biosynthesis protein PURH (ATIC, P31939); Ectonucleoside triphosphate diphosphohydrolase 5 (ENTPD5, O75356); Thioredoxin (TXN, P10599); Multifunctional protein ADE2 (PAICS, P22234); cAMP-specific 3',5'-cyclic phosphodiesterase 4D (PDE4D, Q08499); Guanylate cyclase soluble subunit alpha-2 (GUCY1A2, P33402); Guanylate cyclase soluble subunit beta-1 (GUCY1B1, Q02153); Purine nucleoside phosphorylase (PNP, P00491); Cytosolic purine 5'-nucleotidase (NT5C2, P49902); Adenine phosphoribosyltransferase (APRT, P07741); Inosine triphosphate pyrophosphatase (ITPA, Q9BY32); Hypoxanthine-guanine phosphoribosyltransferase (HPRT1, P00492); Adenosine deaminase (ADA, P00813); Adenylate cyclase type 2 (ADCY2, Q08462); AMP deaminase 1 (AMPD1, P23109); Guanylate kinase (GUK1, Q16774); GMP reductase 1 (GMPR, P36959); Guanine deaminase (GDA, Q9Y2T3); Deoxyguanosine kinase, mitochondrial (DGUOK, Q16854); Ectonucleoside triphosphate diphosphohydrolase 8 (ENTPD8, Q5MY95)

Metabolites
10-Formyltetrahydrofolate; 2'-Deoxyguanosine 5'-monophosphate; 5'-Phosphoribosyl-N-formylglycinamide; 5-Aminoimidazole ribonucleotide; 5-Aminoimidazole-4-carboxamide; 5-Phosphoribosylamine; 5-amino-1-(5-phospho-D-ribosyl)imidazole-4-carboxylate; AICAR; Adenine; Adenosine; Adenosine diphosphate; Adenosine diphosphate ribose; Adenosine monophosphate; Adenosine triphosphate; Adenylsuccinic acid; Ammonia; Carbon dioxide; D-Ribose 5-phosphate; Deoxyadenosine; Deoxyadenosine monophosphate; Deoxyadenosine triphosphate; Deoxyguanosine; Deoxyinosine; Deoxyribose 1-phosphate; Diguanosine tetraphosphate; Fumaric acid; Glycine; Glycineamideribotide; Guanine; Guanosine; Guanosine 2',3'-cyclic phosphate; Guanosine diphosphate; Guanosine monophosphate; Guanosine triphosphate; Hydrogen peroxide; Hypoxanthine; IDP; Inosine; Inosine triphosphate; Inosinic acid; L-Aspartic acid; L-Glutamic acid; L-Glutamine; NAD; NADH; NADP; NADPH; Oxygen; Phosphate; Phosphoribosyl formamidocarboxamide; Phosphoribosyl pyrophosphate; Phosphoribosylformylglycineamidine; Phosphoric acid; Pyrophosphate; Ribose 1-phosphate; SAICAR; Tetrahydrofolic acid; Uric acid; Water; Xanthine; Xanthosine; Xanthylic acid; cAMP; dADP; dGDP; dGTP

Reactions
1. Adenosine monophosphate + Adenosine triphosphate => 2 Adenosine diphosphate; catalysed by Adenylate kinase isoenzyme 1 (AK1); in Cytoplasm
2. Adenosine triphosphate + Guanosine diphosphate <=> Adenosine diphosphate + Guanosine triphosphate; catalysed by Nucleoside diphosphate kinase 6 (NME6); EC 2.7.4.6; in Cytoplasm
3. Guanosine triphosphate + Water => Guanosine diphosphate + Phosphate; catalysed by Ectonucleoside triphosphate diphosphohydrolase 8 (ENTPD8); EC 3.6.1.5; in Cell Membrane
4. Water + Diguanosine tetraphosphate => Guanosine monophosphate + Guanosine triphosphate; catalysed by Bis(5'-nucleosyl)-tetraphosphatase [asymmetrical] (NUDT2); EC 3.6.1.17; in Cytoplasm
5. Guanosine monophosphate + Adenosine triphosphate <=> Adenosine diphosphate + Guanosine diphosphate; catalysed by Guanylate kinase (GUK1); EC 2.7.4.8; in Cytoplasm
6. Guanosine monophosphate + Pyrophosphate <=> Phosphoribosyl pyrophosphate + Guanine; catalysed by Hypoxanthine-guanine phosphoribosyltransferase (HPRT1), Adenine phosphoribosyltransferase (APRT); EC 2.4.2.7; in Cytoplasm
7. Water + Guanine => Ammonia + Xanthine; catalysed by Guanine deaminase (GDA); EC 3.5.4.3; in Cytoplasm
8. Xanthine + Water + NAD => NADH + Uric acid; catalysed by Xanthine dehydrogenase/oxidase (XDH); in Peroxisome
9. Guanosine monophosphate + Water => Guanosine + Phosphoric acid; catalysed by Cytosolic purine 5'-nucleotidase (NT5C2); EC 3.1.3.5; in Cytoplasm
10. Guanosine + Phosphate <=> Ribose 1-phosphate + Guanine; catalysed by Purine nucleoside phosphorylase (PNP); EC 2.4.2.1; in Cytoplasm
11. Adenosine triphosphate + Water => Adenosine diphosphate + Phosphoric acid; catalysed by ATPase family AAA domain-containing protein 1 (ATAD1); EC 3.6.1.3; in Peroxisome
12. Water + Guanosine diphosphate => Phosphate + Guanosine monophosphate; catalysed by Ectonucleoside triphosphate diphosphohydrolase 5 (ENTPD5); in Endoplasmic Reticulum Membrane
13. Adenosine triphosphate => cAMP + Pyrophosphate; catalysed by Adenylate cyclase type 2 (ADCY2); EC 4.6.1.1; in Cytoplasm
14. Water + cAMP => Adenosine monophosphate; catalysed by cAMP-specific 3',5'-cyclic phosphodiesterase 4D (PDE4D); EC 3.1.4.53; in Cytoplasm
15. Adenosine monophosphate + Water <=> Inosinic acid + Ammonia; catalysed by AMP deaminase 1 (AMPD1); EC 3.5.4.6; in Cytoplasm
16. L-Aspartic acid + Inosinic acid + Guanosine triphosphate <=> Adenylsuccinic acid + Phosphate + Guanosine diphosphate; catalysed by Adenylosuccinate synthetase isozyme 2 (ADSS2); EC 6.3.4.4; in Cytoplasm
17. Adenylsuccinic acid <=> Fumaric acid + Adenosine monophosphate; catalysed by Adenylosuccinate lyase (ADSL); EC 4.3.2.2; in Cytoplasm
18. Inosinic acid + Water + NAD => NADH + Xanthylic acid; catalysed by Inosine-5'-monophosphate dehydrogenase 1 (IMPDH1); EC 1.1.1.205; in Cytoplasm
19. Xanthylic acid + Pyrophosphate <=> Phosphoribosyl pyrophosphate + Xanthine; catalysed by Hypoxanthine-guanine phosphoribosyltransferase (HPRT1); EC 2.4.2.8; in Cytoplasm
20. Adenosine triphosphate + Ammonia + Xanthylic acid => Adenosine monophosphate + Guanosine monophosphate + Pyrophosphate; catalysed by GMP synthase [glutamine-hydrolyzing] (GMPS); EC 6.3.5.2; in Cytoplasm
21. Water + Xanthylic acid => Xanthosine + Phosphate; catalysed by Cytosolic purine 5'-nucleotidase (NT5C2); EC 3.1.3.5; in Cytoplasm
22. Xanthosine + Phosphate <=> Ribose 1-phosphate + Xanthine; catalysed by Purine nucleoside phosphorylase (PNP); EC 2.4.2.1; in Cytoplasm
23. Inosinic acid + Pyrophosphate <=> Hypoxanthine + Phosphoribosyl pyrophosphate; catalysed by Hypoxanthine-guanine phosphoribosyltransferase (HPRT1); EC 2.4.2.8; in Cytoplasm
24. Hypoxanthine + Oxygen + Water => Xanthine + Hydrogen peroxide; catalysed by Xanthine dehydrogenase/oxidase (XDH); in Peroxisome
25. Inosinic acid + Ammonia + NADP <=> Guanosine monophosphate + NADPH; catalysed by GMP reductase 1 (GMPR); EC 1.7.1.7; in Cytoplasm
26. Inosinic acid + Water => Inosine + Phosphate; catalysed by Cytosolic purine 5'-nucleotidase (NT5C2); EC 3.1.3.5; in Cytoplasm
27. Inosine + Phosphate <=> Ribose 1-phosphate + Hypoxanthine; catalysed by Purine nucleoside phosphorylase (PNP); EC 2.4.2.1; in Cytoplasm
28. Inosinic acid + Water <=> Phosphoribosyl formamidocarboxamide; catalysed by Bifunctional purine biosynthesis protein PURH (ATIC); in Cytoplasm
29. Water + Guanosine triphosphate => Guanosine monophosphate + Pyrophosphate; catalysed by Inosine triphosphate pyrophosphatase (ITPA); EC 3.6.1.19; in Cytoplasm
30. Adenosine diphosphate ribose + Water => Adenosine monophosphate + D-Ribose 5-phosphate; catalysed by ADP-sugar pyrophosphatase (NUDT5); in Cytoplasm
31. Adenosine triphosphate + D-Ribose 5-phosphate <=> Adenosine monophosphate + Phosphoribosyl pyrophosphate; catalysed by Ribose-phosphate pyrophosphokinase 3 (PRPS1L1); EC 2.7.6.1; in Cytoplasm
32. Guanosine triphosphate => Guanosine 2',3'-cyclic phosphate + Pyrophosphate; catalysed by Guanylate cyclase (GUCY1B1, GUCY1A2); EC 4.6.1.2; in Cytoplasm
33. Water + Guanosine 2',3'-cyclic phosphate => Guanosine monophosphate; catalysed by cAMP and cAMP-inhibited cGMP 3',5'-cyclic phosphodiesterase 10A (PDE10A); in Cytoplasm
34. Deoxyadenosine monophosphate + Adenosine triphosphate <=> Adenosine diphosphate + dADP; catalysed by Adenylate kinase isoenzyme 1 (AK1); in Cytoplasm
35. dADP + Phosphate => Deoxyadenosine triphosphate + Water; catalysed by Ectonucleoside triphosphate diphosphohydrolase 5 (ENTPD5); in Endoplasmic Reticulum
36. Adenosine triphosphate + dADP <=> Deoxyadenosine triphosphate + Adenosine diphosphate; catalysed by Nucleoside diphosphate kinase 6 (NME6); EC 2.7.4.6; in Cytoplasm
37. dADP + Thioredoxin (TXN) + Water <=> Adenosine diphosphate + Thioredoxin (TXN); catalysed by Ribonucleoside-diphosphate reductase 1 (RRM1, RRM2); EC 1.17.4.1; in Cytosol
38. Adenosine monophosphate + Pyrophosphate <=> Phosphoribosyl pyrophosphate + Adenine; catalysed by Adenine phosphoribosyltransferase (APRT); EC 2.4.2.7; in Cytoplasm
39. Water + Adenosine => Inosine + Ammonia; catalysed by Adenosine deaminase (ADA); EC 3.5.4.4; in Cytoplasm
40. Deoxyadenosine monophosphate + Water <=> Deoxyadenosine + Phosphoric acid; catalysed by Cytosolic purine 5'-nucleotidase (NT5C2); EC 3.1.3.5; in Cytoplasm
41. Deoxyadenosine + Phosphate <=> Deoxyribose 1-phosphate + Adenine; catalysed by Purine nucleoside phosphorylase (PNP); EC 2.4.2.1; in Cytoplasm
42. Deoxyadenosine + Water <=> Deoxyinosine + Ammonia; catalysed by Adenosine deaminase (ADA); EC 3.5.4.4; in Cytoplasm
43. Deoxyinosine + Phosphate <=> Deoxyribose 1-phosphate + Hypoxanthine; catalysed by Purine nucleoside phosphorylase (PNP); EC 2.4.2.1; in Cytoplasm
44. L-Aspartic acid + 5-amino-1-(5-phospho-D-ribosyl)imidazole-4-carboxylate + Adenosine triphosphate <=> SAICAR + Adenosine diphosphate + Phosphoric acid; catalysed by Multifunctional protein ADE2 (PAICS); in Cytoplasm
45. SAICAR <=> Fumaric acid + AICAR; catalysed by Adenylosuccinate lyase (ADSL); EC 4.3.2.2; in Cytoplasm
46. AICAR + 10-Formyltetrahydrofolate <=> Tetrahydrofolic acid + Phosphoribosyl formamidocarboxamide; catalysed by Bifunctional purine biosynthesis protein PURH (ATIC); in Cytoplasm
47. AICAR + Pyrophosphate <=> 5-Aminoimidazole-4-carboxamide + Phosphoribosyl pyrophosphate; catalysed by Adenine phosphoribosyltransferase (APRT); EC 2.4.2.7; in Cytoplasm
48. 5-amino-1-(5-phospho-D-ribosyl)imidazole-4-carboxylate <=> 5-Aminoimidazole ribonucleotide + Carbon dioxide; catalysed by Multifunctional protein ADE2 (PAICS); in Cytoplasm
49. Glycine + 5-Phosphoribosylamine + Adenosine triphosphate => Adenosine diphosphate + Phosphate + Glycineamideribotide; catalysed by Trifunctional purine biosynthetic protein adenosine-3 (GART); in Cytoplasm
50. 10-Formyltetrahydrofolate + Glycineamideribotide => 5'-Phosphoribosyl-N-formylglycinamide + Tetrahydrofolic acid; catalysed by Trifunctional purine biosynthetic protein adenosine-3 (GART); in Cytoplasm
51. Water + Adenosine diphosphate <=> Adenosine monophosphate + Phosphoric acid; catalysed by Ectonucleoside triphosphate diphosphohydrolase 5 (ENTPD5); in Endoplasmic Reticulum Membrane
52. Adenosine + Phosphate <=> Ribose 1-phosphate + Adenine; catalysed by Purine nucleoside phosphorylase (PNP); EC 2.4.2.1; in Cytoplasm
53. Water + Adenosine triphosphate + 5'-Phosphoribosyl-N-formylglycinamide + L-Glutamine => L-Glutamic acid + Adenosine diphosphate + Phosphoric acid + Phosphoribosylformylglycineamidine; catalysed by Phosphoribosylformylglycinamidine synthase (PFAS); EC 6.3.5.3; in Cytoplasm
54. 5-Phosphoribosylamine + L-Glutamic acid + Pyrophosphate <=> Water + Phosphoribosyl pyrophosphate + L-Glutamine; catalysed by Amidophosphoribosyltransferase (PPAT); EC 2.4.2.14; in Cytoplasm
55. Adenosine triphosphate + Phosphoribosylformylglycineamidine => Phosphate + Adenosine diphosphate + 5-Aminoimidazole ribonucleotide; catalysed by Trifunctional purine biosynthetic protein adenosine-3 (GART); in Cytosol
56. dGDP + Thioredoxin (TXN) + Water <=> Guanosine diphosphate + Thioredoxin (TXN); catalysed by Ribonucleoside-diphosphate reductase 1 (RRM1, RRM2); EC 1.17.4.1; in Cytosol
57. 2'-Deoxyguanosine 5'-monophosphate + Adenosine triphosphate <=> Adenosine diphosphate + dGDP; catalysed by Guanylate kinase (GUK1); EC 2.7.4.8; in Cytoplasm
58. Adenosine triphosphate + dGDP => dGTP + Adenosine diphosphate; catalysed by Nucleoside diphosphate kinase 6 (NME6); EC 2.7.4.6; in Cytoplasm
59. Deoxyguanosine + Phosphate <=> Deoxyribose 1-phosphate + Guanine; catalysed by Purine nucleoside phosphorylase (PNP); EC 2.4.2.1; in Cytoplasm
60. Water + Inosine triphosphate => IDP + Phosphate; catalysed by Ectonucleoside triphosphate diphosphohydrolase 8 (ENTPD8); EC 3.6.1.5; in Cytoplasm
61. IDP + Adenosine triphosphate <=> Inosine triphosphate + Adenosine diphosphate; catalysed by Nucleoside diphosphate kinase 6 (NME6); EC 2.7.4.6; in Cytoplasm
62. Water + Inosine triphosphate => Inosinic acid + Pyrophosphate; catalysed by Inosine triphosphate pyrophosphatase (ITPA); EC 3.6.1.19; in Cytoplasm
63. IDP + Water => Inosinic acid + Phosphate; catalysed by Ectonucleoside triphosphate diphosphohydrolase 8 (ENTPD8); EC 3.6.1.5; in Cytoplasm
64. 2'-Deoxyguanosine 5'-monophosphate + Water <=> Deoxyguanosine + Phosphate; catalysed by Cytosolic purine 5'-nucleotidase (NT5C2); EC 3.1.3.5; in Cytoplasm
65. Adenosine triphosphate + Deoxyguanosine <=> Adenosine diphosphate + 2'-Deoxyguanosine 5'-monophosphate; catalysed by Deoxyguanosine kinase (DGUOK); EC 2.7.1.113; in Mitochondrion

Linked pathways
Pentose Phosphate Pathway (SMP0000031) via Phosphoribosyl pyrophosphate

References
PMID 22700886, PMID 8643571, PMID 30441833, PMID 22531138, PMID 7487923, PMID 15164053, PMID 15489334

Pathway: Adenine Phosphoribosyltransferase Deficiency (APRT) (SMP0000535, PW000511)